Ortholog: calpain-13
KEGG ortholog K08581
Symbol: CAPN13
EC: 3.4.22.-

Genes in model organisms
* Homo sapiens (human): CAPN13
* Mus musculus (house mouse): Capn13
* Rattus norvegicus (rat): Capn13
